Text mining of the figure suggests these Homo sapiens genes: LPA, PTEN, PDK1, MTOR, RAC1, MDM2, GSK3B, BAD

Caption: Upon growth factor stimulation and subsequent activation of receptor tyrosine kinases (RTKs), class IA PI3Ks, consisting of p110α/p85, p110β/p85 and p110δ/p85, are recruited to the membrane via interaction of the p85 subunit to the activated receptors directly (e.g.PDGFR) or to adaptor proteins associated with the receptors (e.g. insulin receptor substrate 1, IRS1). The activated p110 catalytic subunit converts phosphatidylinositol-4,5-bisphosphate (PIP2) to phosphatidylinositol-3,4,5-triphosphate (PIP3) at the membrane, providing docking sites for signaling proteins with pleckstrin-homology (PH) domains including the phosphoinositide-dependent kinase 1 (PDK1) and the Ser-Thr kinase AKT. PDK1 phosphorylates and activates AKT (also known as PKB). The activated AKT elicits a broad spectrum of downstream signaling events. Class IB PI3K (p110γ/p101) can be activated directly by G-protein coupled receptors (GPCRs) through interacting with the Gβγ subunit of trimeric G proteins. The p110β and p110δ can also be activated by GPCRs. PTEN (phosphatase and tensin homologue) antagonizes the PI3K action by dephosphorylating PIP3. G βγ, guanine nucleotide binding protein (G protein), βγ; FKHR, forkhead transcription factor; NFκB, nuclear factor kappa-light-chain-enhancer of activated B cells; BAD, Bcl-2-associated death promoter protein; SGK, Serum and glucocorticoid-inducible kinase; PKC, protein kinase C; GSK3β, glycogen synthase kinase 3 beta; mTOR, mammalian target of rapamycin; Rac1, Ras-related C3 botulinum toxin substrate 1; S6K, ribosomal protein S6 kinase; LPA, lysophosphatidic acid.
Paper: Targeting the phosphoinositide 3-kinase (PI3K) pathway in cancer. Pixu Liu, et al. Nat Rev Drug Discov. ;8(8):627-644. PMC3142564, F1
Pathway figure: Targeting the phosphoinositide 3-kinase (PI3K) pathway in cancer
